# lysophospholipase 1
Class: enzyme
Family: Hydrolases & Lipases
Genes: human LYPLA1; mouse Lypla1; rat Lypla1

Ligands:
1. ML211 (inhibitor, inhibition, non-selective; pIC50 7.8; human; PMID 25558349)
2. ML348 (inhibitor, inhibition, selective; pKi 6.5; human; PMID 25558349)
3. Palmostatin B (inhibitor, inhibition, non-selective; pIC50 8.3; human; PMID 25558349)